Isopentenyl diphosphate biosynthesis via DXP pathway in Cronobacter sakazakii (strain ATCC BAA-894) (Enterobacter sakazakii)

Class: Isoprenoid biosynthesis

Sub-pathway: isopentenyl diphosphate from 1-deoxy-D-xylulose 5-phosphate
Step 2 of 6: 2-C-methyl-D-erythritol 4-phosphate cytidylyltransferase, gene ispD (ESA_00544), UniProt A7MJ57, EC 2.7.7.60
  2-C-methyl-D-erythritol 4-phosphate + CTP + H(+) = 4-CDP-2-C-methyl-D-erythritol + diphosphate [RHEA:13429]
  Function: Catalyzes the formation of 4-diphosphocytidyl-2-C-methyl-D-erythritol from CTP and 2-C-methyl-D-erythritol 4-phosphate (MEP).
  Evidence for the pathway: by sequence model
Step 3 of 6: 4-diphosphocytidyl-2-C-methyl-D-erythritol kinase, gene ispE (ESA_01495), UniProt A7MKB5, EC 2.7.1.148
  4-CDP-2-C-methyl-D-erythritol + ATP = 4-CDP-2-C-methyl-D-erythritol 2-phosphate + ADP + H(+) [RHEA:18437]
  Function: Catalyzes the phosphorylation of the position 2 hydroxy group of 4-diphosphocytidyl-2C-methyl-D-erythritol.
  Evidence for the pathway: by sequence model
Step 4 of 6: 2-C-methyl-D-erythritol 2,4-cyclodiphosphate synthase, gene ispF (ESA_00545), UniProt A7MJ58, EC 4.6.1.12
  4-CDP-2-C-methyl-D-erythritol 2-phosphate = 2-C-methyl-D-erythritol 2,4-cyclic diphosphate + CMP [RHEA:23864]
  Cofactors: a divalent metal cation
  Evidence for the pathway: by sequence model
Step 5 of 6: 4-hydroxy-3-methylbut-2-en-1-yl diphosphate synthase (flavodoxin), gene ispG (ESA_00745), UniProt A7MGV7, EC 1.17.7.3
  (2E)-4-hydroxy-3-methylbut-2-enyl diphosphate + oxidized [flavodoxin] + H2O + 2 H(+) = 2-C-methyl-D-erythritol 2,4-cyclic diphosphate + reduced [flavodoxin] [RHEA:43604]
  Cofactors: [4Fe-4S] cluster
  Function: Converts 2C-methyl-D-erythritol 2,4-cyclodiphosphate (ME-2,4cPP) into 1-hydroxy-2-methyl-2-(E)-butenyl 4-diphosphate.
  Evidence for the pathway: by sequence model
Step 6 of 6: 4-hydroxy-3-methylbut-2-enyl diphosphate reductase, gene ispH (ESA_03309), UniProt A7MIM0, EC 1.17.7.4
  isopentenyl diphosphate + 2 oxidized [2Fe-2S]-[ferredoxin] + H2O = (2E)-4-hydroxy-3-methylbut-2-enyl diphosphate + 2 reduced [2Fe-2S]-[ferredoxin] + 2 H(+) [RHEA:24488]
  dimethylallyl diphosphate + 2 oxidized [2Fe-2S]-[ferredoxin] + H2O = (2E)-4-hydroxy-3-methylbut-2-enyl diphosphate + 2 reduced [2Fe-2S]-[ferredoxin] + 2 H(+) [RHEA:24825]
  Cofactors: [4Fe-4S] cluster
  Evidence for the pathway: by sequence model
